FRAT2 (frequently rearranged in advanced T-cell lymphomas 2)
Signalling relations curated in SPIKE. Organism: Homo sapiens.

Member of: FRAT (family)
Downstream: FRAT2 inhibits (-) GSK3B by physical interaction [Bax 2001, PMID 11738041] [Saitoh 2001, PMID 11237732]
Interacts with: GSK3B (IP) [PMID 11738041]